Proposed mechanism to explain the protective effect of CFHR1,3 deletion on the development of IgAN
Current Understanding of the Role of Complement in IgA Nephropathy. Nicolas Maillard, et al. J Am Soc Nephrol. 2015 Jul;26(7):1503-1512. PMC4483595, F4

Proposed mechanism to explain the protective effect of CFHR1,3 deletion on the development of IgAN. CFHR1 and CFHR3 proteins can bind to C3b in competition with FH. The regulatory activities of CFHR1 and CFHR3 are less efficient than those of FH. CFHR1,3 deletion, thus, allows FH to bind C3b effectively and thereby to strongly inhibit the initiation and amplification of the alternative pathway cascade.

Possible Homo sapiens genes, matched automatically to the figure's text: C3, CFHR1, CFHR3
